Text mining of the figure suggests these Homo sapiens genes: EGF, EGFR, LRP5, CTNNB1, LGR5, GSK3B

Caption: Regulation of stemness in the intestinal stem-cell niche. During normal maintenance of the stem-cell niche several signalling gradients are established that either promote stemness (Wnt) or differentiation (BMP) (a). Multiple signal pathway agonists and antagonists are active in the intestinal crypts that are also used during in vitro culture to simulate the crypt niche environment (b).
Paper: Intestinal organoids for modelling intestinal development and disease. Kathryn L. Fair, et al. Philos Trans R Soc Lond B Biol Sci. 2018 Jul 5;373(1750):20170217. PMC5974440, F2
Pathway figure: Regulation of stemness in the intestinal stem-cell niche
